enabled by TMA10 Scer
Organism: Saccharomyces cerevisiae S288C
Type: Gene Ontology causal activity model
Gene products: TMA10

Activities:
1. activity of TMA10 [no data found: GO_REF:0000015]
   occurs in: cytoplasm [PMID 14562095]
   part of: biological_process [GO_REF:0000015]

2. activity of TMA10 [no data found: GO_REF:0000015]
   part of: biological_process [GO_REF:0000015]